IL8-mediated signaling pathway (Human)
Organism: Homo sapiens
Type: Gene Ontology causal activity model
Gene products: CXCL8, CXCR1, CXCR2, GNAI1, PIK3CA, RAF1

Steps, upstream to downstream:
1. cytokine activity, enabled by CXCL8 [PMID 8399143]
   occurs in: extracellular region [PMID 9568323]
   part of: interleukin-8-mediated signaling pathway [PMID 8399143]
   directly positively regulates (+) step 3 (CXCR1 interleukin-8 receptor activity) [PMID 8399143]; step 2 (CXCR2 interleukin-8 receptor activity) [PMID 10588510]

2. interleukin-8 receptor activity, enabled by CXCR2 [PMID 10588510]
   occurs in: plasma membrane [PMID 10588510]
   part of: interleukin-8-mediated signaling pathway [PMID 10588510]
   directly positively regulates (+) step 4 (GNAI1 G protein activity) [PMID 10588510]

3. interleukin-8 receptor activity, enabled by CXCR1 [PMID 10588510]
   occurs in: plasma membrane [PMID 10588510]
   part of: interleukin-8-mediated signaling pathway [PMID 10588510]
   directly positively regulates (+) step 4 (GNAI1 G protein activity) [PMID 10588510]

4. G protein activity, enabled by GNAI1 [PMID 15331768]
   occurs in: plasma membrane [PMID 17635935]
   part of: interleukin-8-mediated signaling pathway [PMID 15331768]
   indirectly positively regulates (+) step 6 (PIK3CA 1-phosphatidylinositol-3-kinase activity) [PMID 15331768]; step 5 (RAF1 protein serine/threonine kinase activity) [PMID 15331768]

5. protein serine/threonine kinase activity, enabled by RAF1 [PMID 8576262]
   part of: MAPK cascade (part of interleukin-8-mediated signaling pathway) [PMID 8576262]

6. 1-phosphatidylinositol-3-kinase activity, enabled by PIK3CA [PMID 9096344]
   part of: interleukin-8-mediated signaling pathway (part of neutrophil chemotaxis) [PMID 9096344]